Pathway figure: Biomimetic total synthesis of the naphterpin/marinone biosynthetic pathway
Paper: Total Synthesis Establishes the Biosynthetic Pathway to the Naphterpin and Marinone Natural Products. Lauren A. M. Murray, et al. Angew Chem Int Ed Engl. 2018 Aug 20;57(34):11009-11014. PMC6248334, S3

Caption: Biomimetic total synthesis of the naphterpin/marinone biosynthetic pathway. MOM=methoxymethyl, THF=tetrahydrofuran, NCS=N-chlorosuccinimide, LDA=lithium diisopropylamide, TEMPO=(2,2,6,6-tetramethylpiperidin-1-yl)oxyl.
